dioctyl adipate
Rattus norvegicus, Comparative Toxicogenomics Database, MeSH C013966

Dioctyl adipate results in decreased expression of mRNA:
- Grn, Nolc1 (PMID 16493179)
